ALDH16A1 (aldehyde dehydrogenase 16 family, member A1)
Signalling relations curated in SPIKE. Organism: Homo sapiens.

- Interacts with: PAAF1 (Y2H) [PMID 17145710, 17353931]